Caption: . Sphingolipid de novo synthesis pathway: serine palmitoyl-transferase (SPT) catalyzes the initial reaction, i.e., condensation of PalCoA and L-serine to sphinganine (Sa), and is artificially overexpressed in treated HEK cells.
Paper: Biological Interpretation of Model-Reference Adaptive Control in a Mass Action Kinetics Metabolic Pathway Model. Chang F Quo, et al. Proceedings (IEEE Int Conf Bioinformatics Biomed). 2011 Nov;2011:265-268. PMC5859569, F1
Pathway figure: Biological Interpretation of Model-Reference Adaptive Control in a Mass Action Kinetics Metabolic Pathway Model
